Curated chemical-gene interactions, Comparative Toxicogenomics Database
Organism: Bradysia odoriphaga

Interactions in context:
- GSTD2 protein results in increased reduction of the compound (PMID 31411878)

Compound: Hydrogen Peroxide (MeSH D006861)
